Pathway: AMP biosynthesis via de novo pathway
Organism: Granulibacter bethesdensis (strain ATCC BAA-1260 / CGDNIH1)

Class: Purine metabolism

Sub-pathway: AMP from IMP
Step 1 of 2: Adenylosuccinate synthetase, gene purA (GbCGDNIH1_0847), UniProt Q0BTV7, EC 6.3.4.4
  IMP + L-aspartate + GTP = N(6)-(1,2-dicarboxyethyl)-AMP + GDP + phosphate + 2 H(+) [RHEA:15753]
  Cofactors: Mg(2+)
  Location: Cytoplasm
  Function: Plays an important role in the de novo pathway of purine nucleotide biosynthesis. Catalyzes the first committed step in the biosynthesis of AMP from IMP.
  Evidence for the pathway: by sequence model
